Protein-arginine deiminase type-6 (gene PADI6, UniProt Q6TGC4, HMDBP00668, locus 1p36.13); also called Peptidylarginine deiminase VI, Protein-arginine deiminase type VI, Peptidyl arginine deiminase-like protein, hPADVI

Organism: Homo sapiens
Location: Cytoplasmic; Nucleus; Cytoplasm
General function: Involved in protein-arginine deiminase activity
Specific function: Catalyzes the deimination of arginine residues of proteins. May be involved in cytoskeletal reorganization in the egg and early embryo (By similarity).
Domains: PAD (PF03068), PAD_M (PF08527), PAD_N (PF08526)

Reactions
Protein L-arginine + Water = protein L-citrulline + Ammonia (experimental data)

Associated metabolites
Calcium; Citrulline (PMID 17139284, 17016423); Ammonia; Water

Gene Ontology
Biological process: peptidyl-citrulline biosynthetic process from peptidyl-arginine
Cellular component: cytoplasm; nucleus
Component: cell part; intracellular part; cytoplasm
Function: cation binding; calcium ion binding; ion binding; hydrolase activity, acting on carbon-nitrogen (but not peptide) bonds, in linear amidines; hydrolase activity; catalytic activity; binding; protein-arginine deiminase activity; metal ion binding; hydrolase activity, acting on carbon-nitrogen (but not peptide) bonds
Molecular function: calcium ion binding; protein-arginine deiminase activity
Process: metabolic process; peptidyl-citrulline biosynthetic process from peptidyl-arginine; peptidyl-arginine modification; peptidyl-amino acid modification; protein modification process; macromolecule modification; macromolecule metabolic process

References
PMID 15087120, PMID 15625577